1-(carboxymethylthio)tetradecane
Rattus norvegicus, Comparative Toxicogenomics Database, MeSH C062078

1-(carboxymethylthio)tetradecane results in increased expression of mRNA:
- Acox1, Cpt2 (PMID 23226405)
- Plin2 (PMID 16489205)

1-(carboxymethylthio)tetradecane affects the expression of mRNA:
- Cpt2, Srebf2 (PMID 23226405)
- Ppard (PMID 18843091)

1-(carboxymethylthio)tetradecane results in decreased expression of mRNA:
- Hmgcr, Ppargc1a, Ucp1 (PMID 23226405)

1-(carboxymethylthio)tetradecane results in increased activity of protein:
- Acox1 (PMID 23226405)
- Cpt2 (PMID 18992229)

1-(carboxymethylthio)tetradecane results in increased expression of protein:
- Plin2 (PMID 16489205)

1-(carboxymethylthio)tetradecane affects the activity of protein:
- Ptgs1 (PMID 18843091)

Interactions in context:
- [Clozapine co-treated with 1-(carboxymethylthio)tetradecane] results in increased activity of ACOX1 protein (PMID 23226405)
- [Clozapine co-treated with 1-(carboxymethylthio)tetradecane] results in increased expression of ACOX1 mRNA (PMID 23226405)
- [Olanzapine co-treated with 1-(carboxymethylthio)tetradecane] results in increased activity of ACOX1 protein (PMID 23226405)
- [Olanzapine co-treated with 1-(carboxymethylthio)tetradecane] results in increased expression of ACOX1 mRNA (PMID 23226405)
- [Clozapine co-treated with 1-(carboxymethylthio)tetradecane] results in increased activity of CPT2 protein (PMID 23226405)
- [Clozapine co-treated with 1-(carboxymethylthio)tetradecane] results in increased expression of CPT2 mRNA (PMID 23226405)
- [Olanzapine co-treated with 1-(carboxymethylthio)tetradecane] results in decreased expression of CPT2 mRNA (PMID 23226405)
- [Olanzapine co-treated with 1-(carboxymethylthio)tetradecane] results in increased activity of CPT2 protein (PMID 23226405)
- [Olanzapine co-treated with 1-(carboxymethylthio)tetradecane] results in increased expression of CPT2 mRNA (PMID 23226405)
- 1-(carboxymethylthio)tetradecane promotes the reaction [Olanzapine results in decreased expression of HMGCR mRNA] (PMID 23226405)
- Olanzapine promotes the reaction [1-(carboxymethylthio)tetradecane results in decreased expression of HMGCR mRNA] (PMID 23226405)
- 1-(carboxymethylthio)tetradecane binds to and results in increased activity of PPARB protein (PMID 16731579)
- [Olanzapine co-treated with 1-(carboxymethylthio)tetradecane] results in decreased expression of PPARGC1A mRNA (PMID 23226405)
- Olanzapine promotes the reaction [1-(carboxymethylthio)tetradecane results in decreased expression of PPARGC1A mRNA] (PMID 23226405)
- 1-(carboxymethylthio)tetradecane affects the expression of and affects the activity of PTGS2 protein (PMID 18843091)
- [Olanzapine co-treated with 1-(carboxymethylthio)tetradecane] results in decreased expression of SREBF2 mRNA (PMID 23226405)
- [Olanzapine co-treated with 1-(carboxymethylthio)tetradecane] results in decreased expression of UCP1 mRNA (PMID 23226405)

Effects on cell and tissue processes:
- 1-(carboxymethylthio)tetradecane affects regulation of blood pressure (PMID 18843091)
